Organism: Escherichia coli K-12 MG1655
Source: sRNATarBase 3

Activated targets (2):
- rpoS, RNA polymerase sigma factor RpoS: mRNA target, target positions -119..-97; sRNA positions 10..32
- rcsA, DNA-binding transcriptional activator RcsA: mRNA target

Repressed targets (5):
- hns, DNA-binding transcriptional dual regulator H-NS: mRNA target, target positions 7..19, 401..411; sRNA positions 31..43, 31..54
- rbsD, D-ribose pyranase: mRNA target
- argR, DNA-binding transcriptional dual regulator ArgR: mRNA target
- ilvI, acetolactate synthase/acetohydroxybutanoate synthase, catalytic subunit: mRNA target
- mreB, dynamic cytoskeletal protein MreB: mRNA target, target positions -3..18; sRNA positions 24..41

Small RNA: dsrA
Regulator gene: ncRNA
